Characterised fungal biosynthetic genes: panepoxydone (FunBGCs)

Organism: Panus rudis CGMCC 5.34

Genes, in cluster order
- panC (WJQ78189.1; 359 aa, +): short-chain dehydrogenase/reductase PanC

References: PMID 37852936